ABCG5 (Homo sapiens): relations recorded in Comparative Toxicogenomics Database
This database curates links between chemicals and genes. Its gene-to-gene pairs are inferred by rule, often only because both genes are linked to the same chemical, so the cited papers may not show a direct effect.

ABCG5 catalyses a step that follows the step catalysed by ABCA1 [PMID 15696852, 20372816]; ABCG1 [PMID 15696852, 20372816]; APOA1 [PMID 12531903, 15696852, 20056921]; CYP27A1 [PMID 12117727, 12531903, 15696852]; NPC1 [PMID 15696852, 16174794].
ABCG5 catalyses a step that precedes the step catalysed by CES1 [PMID 8049197, 11015575, 12773168, 15696852]; CYP11A1 [PMID 10888668, 11226075, 15696852, 16054388, 16199348, 19900470]; CYP27A1 [PMID 8078928, 8443234, 8496670, 9215552, 9660774, 11408283 and 8 more]; CYP3A4 [PMID 15696852]; CYP46A1 [PMID 14640697, 15696852, 19286353]; CYP7A1 [PMID 1175606, 7925343, 11013305, 12700418, 15696852]; FGFR4 [PMID 15696852, 15750181]; LCAT [PMID 4847537, 15696852]; TMEM97 [PMID 15696852, 18070364].
ABCG5 changes the state of CASP3 [PMID 15696852, 28275691, 35385781]; CLEC4E [PMID 15696852, 26296894]; NR1I3 [PMID 15696852, 16051528]; PPARA [PMID 11779144, 15696852]; PTK2 [PMID 15696852, 35385781]; RXRA [PMID 11779144, 15696852]; SREBF1 [PMID 15696852, 27324795]; SREBF2 [PMID 15696852, 27324795]; VDR [PMID 15696852, 16051528].
ABCG5 has its expression controlled by FGF19; KNG1 [PMID 23454145].
ABCG5 has its state changed by ADCYAP1 [PMID 17055487, 19926922]; ADCYAP1R1 [PMID 17055487, 19926922]; ADIPOQ [PMID 17055487, 19081562]; AKR1C4 [PMID 17055487, 21570127]; BMP2 [PMID 17055487, 20639315, 23313114]; CGA [PMID 17055487, 20926582]; CGB3 [PMID 16085667, 17055487, 18191855, 18832102, 19368227, 19541795 and 12 more]; CGB5 [PMID 16085667, 17055487, 18191855, 18832102, 19368227, 19541795 and 12 more]; CGB8 [PMID 16085667, 17055487, 18191855, 18832102, 19368227, 19541795 and 12 more]; CRH [PMID 17055487, 17170093]; CX3CL1 [PMID 17055487, 18292196]; CYP11A1 [PMID 11502818, 15819722, 17055487]; CYP17A1 [PMID 14522586, 15555913, 15562394, 15640159, 15666818, 15934942 and 5 more]; F2 [PMID 17055487, 22207716]; F2R [PMID 17055487, 22207716]; F2RL3 [PMID 17055487, 22207716]; FGF9 [PMID 17055487, 22798350, 22872763]; FSHB [PMID 17055487, 17099214, 17656051, 18325989, 18511507, 18535249 and 13 more]; GNRH1 [PMID 17055487, 19261682]; GSTA1 [PMID 17055487, 23650189]; GSTA3 [PMID 17055487, 18426392, 23650189]; HSD17B1 [PMID 16054388, 17055487]; HSD17B2 [PMID 16054388, 17055487]; HSD17B4 [PMID 16054388, 17055487]; HSD3B1 [PMID 16054388, 17055487].
ABCG5 has its state changed by IGF1 [PMID 17055487, 17656051, 19081562, 21239528, 21315524, 21885231 and 3 more]; LEP [PMID 17055487, 19849856]; LEPR [PMID 17055487, 19849856]; LHB [PMID 16740971, 17055487, 17154301, 19439726, 19617652, 19926922 and 8 more]; NAMPT [PMID 17055487, 23315983]; NOG [PMID 17055487, 20639315]; NR5A1 [PMID 17055487, 20045459]; PAEP [PMID 15852231, 17055487]; PAPPA [PMID 17055487, 20130263]; POMC [PMID 17055487, 19489000, 21332028]; PRL [PMID 12650681, 17055487]; RAD50 [PMID 17055487, 21520325]; SMAD2 [PMID 17055487]; SMAD3 [PMID 17055487]; STS [PMID 16054388, 17055487]; TGFB1 [PMID 17055487, 18511507]; TNF [PMID 16030167, 16891052, 17055487, 19092986]; VIP [PMID 17055487, 19926922].
ABCG5 is affected by 1-naphthyl isothiocyanate [PMID 27344345]; 17beta-estradiol [PMID 20106945]; 2,3,7,8-tetrachlorodibenzodioxine [PMID 20106945, 21215274, 26159488, 28238261]; 7-ketocholesterol [PMID 23454145]; Arsenic [PMID 25304211]; Dasatinib [PMID 30996006]; GW 4064 [PMID 22918042, 30996006, 34767876]; N-Nitrosopyrrolidine [PMID 32234424]; O-methyleugenol [PMID 32234424]; Zinc deficiency [PMID 18356318]; aflatoxin B1 [PMID 20106945, 27153756, 32234424]; all-trans-retinoic acid [PMID 30709899]; androst-4-ene-3,17-dione [PMID 17055487]; atazanavir sulfate [PMID 33819548]; benzo[a]pyrene [PMID 22228805, 27901495, 32234424]; bezafibrate [PMID 14685799]; bosentan [PMID 29761207]; chenodeoxycholic acid [PMID 25055961, 25582706, 27174168, 33819548]; cholic acid [PMID 25055961, 25582706]; clavulanic acid [PMID 34767876]; copper(II) sulfate [PMID 19549813]; cyclosporin A [PMID 20106945, 25562108, 32253466, 33819548]; dehydroepiandrosterone [PMID 17055487]; deoxycholic acid [PMID 21914718, 25055961, 25582706, 33819548]; genistein [PMID 26865667].
ABCG5 is affected by glycochenodeoxycholic acid [PMID 33819548]; glycocholic acid [PMID 33819548]; glycodeoxycholic acid [PMID 33819548]; guggulsterone [PMID 34767876, 35523117]; leflunomide [PMID 28988120]; lithocholic acid [PMID 25055961, 25582706]; methyltestosterone [PMID 27344345]; nefazodone [PMID 33819548]; oligomycin [PMID 23454145]; paracetamol [PMID 21420995, 29067470, 33819548]; perfluorononanoic acid [PMID 32588087]; perfluorooctane-1-sulfonic acid [PMID 21705711, 27153767, 32253466]; perfluorooctanoic acid [PMID 17681415, 30657992, 32253466]; pesticide [PMID 27203212]; progesterone [PMID 17055487]; propanal [PMID 26079696]; propiconazole [PMID 21278054, 36291160]; quercetin [PMID 21632981]; quinolin-8-ol [PMID 21632981]; rotenone [PMID 23454145]; sodium arsenite [PMID 29301061, 31532247, 37668303]; stigmasterol [PMID 23454145]; sulforaphane [PMID 34767876]; tartrazine [PMID 33819548]; tebuconazole [PMID 30458266, 36291160].
ABCG5 is affected by urethane [PMID 28818685]; valproic acid [PMID 29154799, 29501571].
ABCG5 is in a complex with ABCG8 [PMID 20210363].